Pathway: glycolysis
Organism: Haemophilus influenzae (strain 86-028NP)

Class: Carbohydrate degradation

Sub-pathway: D-glyceraldehyde 3-phosphate and glycerone phosphate from D-glucose
Step 2 of 4: Glucose-6-phosphate isomerase, gene pgi (NTHI1475), UniProt Q4QL07, EC 5.3.1.9
  alpha-D-glucose 6-phosphate = beta-D-fructose 6-phosphate [RHEA:11816]
  Location: Cytoplasm
  Evidence for the pathway: by sequence model
Step 3 of 4: ATP-dependent 6-phosphofructokinase, gene pfkA (NTHI1154), UniProt Q4QLS8, EC 2.7.1.11
  beta-D-fructose 6-phosphate + ATP = beta-D-fructose 1,6-bisphosphate + ADP + H(+) [RHEA:16109]
  Cofactors: Mg(2+)
  Regulation: Allosterically activated by ADP and other diphosphonucleosides, and allosterically inhibited by phosphoenolpyruvate.
  Location: Cytoplasm
  Function: Catalyzes the phosphorylation of D-fructose 6-phosphate to fructose 1,6-bisphosphate by ATP, the first committing step of glycolysis.
  Evidence for the pathway: by sequence model

Sub-pathway: D-glyceraldehyde 3-phosphate from glycerone phosphate
Step 1 of 1: Triosephosphate isomerase, gene tpiA (NTHI0800), UniProt Q4QMN8, EC 5.3.1.1
  D-glyceraldehyde 3-phosphate = dihydroxyacetone phosphate [RHEA:18585]
  Location: Cytoplasm
  Function: Involved in the gluconeogenesis. Catalyzes stereospecifically the conversion of dihydroxyacetone phosphate (DHAP) to D-glyceraldehyde-3-phosphate (G3P).
  Evidence for the pathway: by sequence model

Sub-pathway: pyruvate from D-glyceraldehyde 3-phosphate
Step 2 of 5: Phosphoglycerate kinase, gene pgk (NTHI0651), UniProt Q4QN23, EC 2.7.2.3
  (2R)-3-phosphoglycerate + ATP = (2R)-3-phospho-glyceroyl phosphate + ADP [RHEA:14801]
  Location: Cytoplasm
  Evidence for the pathway: by sequence model
Step 3 of 5: 2,3-bisphosphoglycerate-dependent phosphoglycerate mutase, gene gpmA (NTHI0916), UniProt Q4QME2, EC 5.4.2.11
  (2R)-2-phosphoglycerate = (2R)-3-phosphoglycerate [RHEA:15901]
  Evidence for the pathway: by sequence model
Step 4 of 5: Enolase, gene eno (NTHI1103), UniProt Q4QLX6, EC 4.2.1.11
  (2R)-2-phosphoglycerate = phosphoenolpyruvate + H2O [RHEA:10164]
  Cofactors: Mg(2+)
  Location: Cytoplasm. Secreted. Cell surface
  Function: Catalyzes the reversible conversion of 2-phosphoglycerate (2-PG) into phosphoenolpyruvate (PEP). It is essential for the degradation of carbohydrates via glycolysis.
  Evidence for the pathway: by sequence model
